Regulon: relB regulon
Organism: Escherichia coli K-12 MG1655
Source: CoryneRegNet 7
Regulator gene: b1564, antitoxin/DNA-binding transcriptional repressor RelB

Repressed targets (3):
Operon starting at b1564
  - relE (b1563), mRNA interferase toxin RelE: experimental (RegulonDB)
  - relB (b1564), antitoxin/DNA-binding transcriptional repressor RelB: site TTGTAATTACAA and ATGTCATTACAA, experimental (RegulonDB)
  - hokD (b1562), toxic protein HokD: experimental (RegulonDB)
